Reaction: 2 a reduced ferredoxin [iron-sulfur] cluster (MNXM169) + a stearoyl-[acp] (MNXM6439) + O2 (MNXM735438) = 2 an oxidized ferredoxin [iron-sulfur] cluster (MNXM178) + Oleoyl-[acyl-carrier protein] (MNXM728704) + 2 H2O (WATER)
Not balanced or not checked.

The same reaction in each source database:
- SABIO-RK: O2 + 2 Reduced ferredoxin + Stearoyl-[acyl-carrier protein] = 2 H2O + 2 Oxidized ferredoxin + Oleoyl-[acyl-carrier protein]

Names: stearoyl-[acyl-carrier-protein] 9-desaturase
EC numbers: 1.14.19.2 (stearoyl-[acyl-carrier-protein] 9-desaturase)
Source identifiers: SABIO-RK 10485
MetaNetX MNXR148128
